Relations of Homo sapiens GPR15LG in Comparative Toxicogenomics Database, through Pathway Commons

GPR15LG is affected by Arsenic [PMID 32525701]; benzo[a]pyrene [PMID 27901495, 35870112]; clothianidin [PMID 31626844]; ethyl methanesulfonate [PMID 23649840]; fonofos [PMID 22847954]; hydroquinone [PMID 31256213]; nickel atom [PMID 24768652, 25583101]; parathion [PMID 22847954]; sodium arsenite [PMID 34032870]; terbufos [PMID 22847954].